Pathway figure: Transcriptome sequencing analysis of overexpressed SikCDPK1 in tobacco reveals mechanisms of cold stress response
Paper: Transcriptome sequencing analysis of overexpressed SikCDPK1 in tobacco reveals mechanisms of cold stress response. Guangzhen Shi, et al. BMC Genomics. 2024;25(NA). PMC11481580, F7
Candidate Homo sapiens genes, from OCR of the figure and alias matching: MAK, MKS1, BAK1, RAN, MYC

Caption: Expression pattern analysis of MAPK Signaling pathway related DEGs
